Pathway figure: Basal cell carcinoma — molecular biology and potential new therapies
Paper: Basal cell carcinoma — molecular biology and potential new therapies. Maria Kasper, et al. J Clin Invest. 2012 Feb 1;122(2):455-463. PMC3266783, F2
Text mining of the figure suggests these Homo sapiens genes: BOC, GAS1, PTCH1, HHIP, KIF7, SMO, SPOP, GSK3B

Caption: (A) In its “off” state, Ptch1 represses Smo activity. Gli2 and Gli3, effectors of the Hh pathway, are phosphorylated by a kinase cascade, which includes PKA, CK1, and GSK3β, and are directed to the proteasomal degradation pathway via the SPOP complex. A fraction of the Gli2/3 protein is processed into a repressor form, Gli-R, which inhibits Hh target gene transcription. (B) Hh ligand binding to Ptch1 abrogates its inhibitory effect on Smo, allowing Smo to translocate into the primary cilium and induce accumulation of the Gli-Sufu complex at the tip of the primary cilium. Activation of the Hh pathway results in accumulation of Gli-A and initiation of the transcription of Hh target genes such as PTCH1, GLI1, and HHIP.
